PA28-20S proteasome

Organism: Homo sapiens

Subunits:
Proteasome subunit alpha type-1 (PSMA1, UniProt P25786), EC 3.4.25.1. The proteasome is a multicatalytic proteinase complex which is characterized by its ability to cleave peptides with Arg, Phe, Tyr, Leu, and Glu adjacent to the leaving group at neutral or slightly basic pH. The proteasome has an ATP-dependent proteolytic activity. Mediates the lipopolysaccharide-induced signal transduction in the macrophage proteasome (By similarity). Might be involved in the anti-inflammatory response of macrophages during the interaction with C.albicans heat-inactivated cells (By similarity).
Proteasome subunit alpha type-2 (PSMA2, UniProt P25787), EC 3.4.25.1. The proteasome is a multicatalytic proteinase complex which is characterized by its ability to cleave peptides with Arg, Phe, Tyr, Leu, and Glu adjacent to the leaving group at neutral or slightly basic pH. The proteasome has an ATP-dependent proteolytic activity. PSMA2 may have a potential regulatory effect on another component(s) of the proteasome complex through tyrosine phosphorylation.
Proteasome subunit alpha type-3 (PSMA3, UniProt P25788), EC 3.4.25.1. The proteasome is a multicatalytic proteinase complex which is characterized by its ability to cleave peptides with Arg, Phe, Tyr, Leu, and Glu adjacent to the leaving group at neutral or slightly basic pH. The proteasome has an ATP-dependent proteolytic activity. Binds to the C-terminus of CDKN1A and thereby mediates its degradation. Negatively regulates the membrane trafficking of the cell-surface thromboxane A2 receptor (TBXA2R) isoform 2.
Proteasome subunit alpha type-4 (PSMA4, UniProt P25789), EC 3.4.25.1. The proteasome is a multicatalytic proteinase complex which is characterized by its ability to cleave peptides with Arg, Phe, Tyr, Leu, and Glu adjacent to the leaving group at neutral or slightly basic pH. The proteasome has an ATP-dependent proteolytic activity.
Proteasome subunit alpha type-5 (PSMA5, UniProt P28066), EC 3.4.25.1. The proteasome is a multicatalytic proteinase complex which is characterized by its ability to cleave peptides with Arg, Phe, Tyr, Leu, and Glu adjacent to the leaving group at neutral or slightly basic pH. The proteasome has an ATP-dependent proteolytic activity.
Proteasome subunit alpha type-6 (PSMA6, UniProt P60900), EC 3.4.25.1. The proteasome is a multicatalytic proteinase complex which is characterized by its ability to cleave peptides with Arg, Phe, Tyr, Leu, and Glu adjacent to the leaving group at neutral or slightly basic pH. The proteasome has an ATP-dependent proteolytic activity.
Proteasome subunit alpha type-7 (PSMA7, UniProt O14818), EC 3.4.25.1. The proteasome is a multicatalytic proteinase complex which is characterized by its ability to cleave peptides with Arg, Phe, Tyr, Leu, and Glu adjacent to the leaving group at neutral or slightly basic pH. The proteasome has an ATP-dependent proteolytic activity. Plays an important role in the regulation of cell proliferation or cell cycle control, transcriptional regulation, immune and stress response, cell differentiation, and apoptosis. Interacts with some important proteins involved in transcription factor regulation, cell cycle transition, viral replication and even tumor initiation and progression. Inhibits the transactivation function of HIF-1A under both normoxic and hypoxia-mimicking conditions. The interaction with EMAP2 increases the proteasome-mediated HIF-1A degradation under the hypoxic conditions. Plays a role in hepatitis C virus internal ribosome entry site-mediated translation. Mediates nuclear translocation of the androgen receptor (AR) and thereby enhances androgen-mediated transactivation. Promotes MAVS degradation and thereby negatively regulates MAVS-mediated innate immune response.
Proteasome subunit beta type-1 (PSMB1, UniProt P20618), EC 3.4.25.1. The proteasome is a multicatalytic proteinase complex which is characterized by its ability to cleave peptides with Arg, Phe, Tyr, Leu, and Glu adjacent to the leaving group at neutral or slightly basic pH. The proteasome has an ATP-dependent proteolytic activity.
Proteasome subunit beta type-2 (PSMB2, UniProt P49721), EC 3.4.25.1. The proteasome is a multicatalytic proteinase complex which is characterized by its ability to cleave peptides with Arg, Phe, Tyr, Leu, and Glu adjacent to the leaving group at neutral or slightly basic pH. The proteasome has an ATP-dependent proteolytic activity. This subunit has a trypsin-like activity.
Proteasome subunit beta type-3 (PSMB3, UniProt P49720), EC 3.4.25.1. The proteasome is a multicatalytic proteinase complex which is characterized by its ability to cleave peptides with Arg, Phe, Tyr, Leu, and Glu adjacent to the leaving group at neutral or slightly basic pH. The proteasome has an ATP-dependent proteolytic activity.
Proteasome subunit beta type-4 (PSMB4, UniProt P28070), EC 3.4.25.1. The proteasome is a multicatalytic proteinase complex which is characterized by its ability to cleave peptides with Arg, Phe, Tyr, Leu, and Glu adjacent to the leaving group at neutral or slightly basic pH. The proteasome has an ATP-dependent proteolytic activity. Mediates the lipopolysaccharide-induced signal macrophage proteasome (By similarity). SMAD1/OAZ1/PSMB4 complex mediates the degradation of the CREBBP/EP300 repressor SNIP1.
Proteasome subunit beta type-5 (PSMB5, UniProt P28074), EC 3.4.25.1. The proteasome is a multicatalytic proteinase complex which is characterized by its ability to cleave peptides with Arg, Phe, Tyr, Leu, and Glu adjacent to the leaving group at neutral or slightly basic pH. The proteasome has an ATP-dependent proteolytic activity. This unit is responsible of the chymotrypsin-like activity of the proteasome and is one of the principal target of the proteasome inhibitor bortezomib. May catalyze basal processing of intracellular antigens. Plays a role in the protection against oxidative damage through the Nrf2-ARE pathway (By similarity).
Proteasome subunit beta type-6 (PSMB6, UniProt P28072), EC 3.4.25.1. The proteasome is a multicatalytic proteinase complex which is characterized by its ability to cleave peptides with Arg, Phe, Tyr, Leu, and Glu adjacent to the leaving group at neutral or slightly basic pH. The proteasome has an ATP-dependent proteolytic activity. This unit is responsible of the peptidyl glutamyl-like activity. May catalyze basal processing of intracellular antigens.
Proteasome subunit beta type-7 (PSMB7, UniProt Q99436), EC 3.4.25.1. The proteasome is a multicatalytic proteinase complex which is characterized by its ability to cleave peptides with Arg, Phe, Tyr, Leu, and Glu adjacent to the leaving group at neutral or slightly basic pH. The proteasome has an ATP-dependent proteolytic activity. This unit is responsible of the trypsin-like activity.
Proteasome activator complex subunit 1 (PSME1, UniProt Q06323). Implicated in immunoproteasome assembly and required for efficient antigen processing. The PA28 activator complex enhances the generation of class I binding peptides by altering the cleavage pattern of the proteasome.
Proteasome activator complex subunit 2 (PSME2, UniProt Q9UL46). Implicated in immunoproteasome assembly and required for efficient antigen processing. The PA28 activator complex enhances the generation of class I binding peptides by altering the cleavage pattern of the proteasome.